Hydrogen Peroxide (part 7 of 23)
Homo sapiens, Comparative Toxicogenomics Database, MeSH D006861

- kahweol inhibits the reaction [Hydrogen Peroxide results in increased expression of IL1B protein] (PMID 31306736)
- oxophenylarsine inhibits the reaction [IL1B protein results in increased abundance of Hydrogen Peroxide] (PMID 10802230)
- Saponins inhibits the reaction [Hydrogen Peroxide results in increased expression of IL1B mRNA] (PMID 29274434)
- Saponins inhibits the reaction [Hydrogen Peroxide results in increased secretion of IL1B protein] (PMID 29274434)
- Selenium affects the reaction [IL1B protein results in increased abundance of Hydrogen Peroxide] (PMID 10802230)
- Selenium inhibits the reaction [IL1B protein results in increased abundance of Hydrogen Peroxide] (PMID 10802230)
- taxifolin inhibits the reaction [Hydrogen Peroxide results in increased expression of IL1B protein] (PMID 38574953)
- Hydrogen Peroxide promotes the reaction [TRAF6 protein binds to [IL1R1 protein binds to MYD88 protein]] (PMID 16354686)
- [Hydrogen Peroxide co-treated with Ionomycin co-treated with Tetradecanoylphorbol Acetate] results in decreased expression of IL2 mRNA (PMID 29594315)
- Ascorbic Acid inhibits the reaction [Hydrogen Peroxide results in increased expression of IL6 mRNA] (PMID 36500241)
- Ascorbic Acid inhibits the reaction [Hydrogen Peroxide results in increased secretion of IL6 protein] (PMID 36500241)
- gentian root extract inhibits the reaction [Hydrogen Peroxide results in increased expression of IL6 protein] (PMID 37894611)
- Hydrogen Peroxide promotes the reaction [NFKB1 protein binds to IL6 promoter] (PMID 10022265, 9378980)
- Hydrogen Peroxide promotes the reaction [RELA protein binds to IL6 promoter] (PMID 10022265, 9378980)
- IL6 promoter SNP results in increased susceptibility to Hydrogen Peroxide (PMID 26372664)
- inotodiol inhibits the reaction [Hydrogen Peroxide results in increased expression of IL6 mRNA] (PMID 35759867)
- lycium barbarum polysaccharide inhibits the reaction [Hydrogen Peroxide results in increased expression of IL6 mRNA] (PMID 38202631)
- myricitrin inhibits the reaction [Hydrogen Peroxide results in increased expression of IL6 protein] (PMID 25130202)
- nuciferine inhibits the reaction [Hydrogen Peroxide results in increased expression of IL6 mRNA] (PMID 36500241)
- nuciferine inhibits the reaction [Hydrogen Peroxide results in increased secretion of IL6 protein] (PMID 36500241)
- Resveratrol inhibits the reaction [Hydrogen Peroxide results in increased expression of IL6 mRNA] (PMID 27049278)
- Saponins inhibits the reaction [Hydrogen Peroxide results in increased expression of IL6 mRNA] (PMID 29274434)
- Saponins inhibits the reaction [Hydrogen Peroxide results in increased secretion of IL6 protein] (PMID 29274434)
- taxifolin inhibits the reaction [Hydrogen Peroxide results in increased expression of IL6 protein] (PMID 38574953)
- tetramethylthiourea inhibits the reaction [Hydrogen Peroxide promotes the reaction [NFKB1 protein binds to IL6 promoter]] (PMID 10022265)
- tetramethylthiourea inhibits the reaction [Hydrogen Peroxide promotes the reaction [RELA protein binds to IL6 promoter]] (PMID 10022265)
- tetramethylthiourea inhibits the reaction [Hydrogen Peroxide results in increased secretion of IL6 protein] (PMID 9378980)
- [Hydrogen Peroxide co-treated with Theophylline] results in decreased expression of ILK protein (PMID 18951874)
- [Hydrogen Peroxide co-treated with Theophylline] results in decreased expression of INIP protein (PMID 18951874)
- Ozone inhibits the reaction [Hydrogen Peroxide results in increased expression of INOS mRNA] (PMID 27842206)
- INS protein results in increased chemical synthesis of Hydrogen Peroxide (PMID 22031853)
- manganese(III)-tetrakis(4-benzoic acid)porphyrin inhibits the reaction [INS protein results in increased chemical synthesis of Hydrogen Peroxide] (PMID 22031853)
- [isoquercitrin co-treated with Hydrogen Peroxide] results in increased expression of INSIG1 mRNA (PMID 18032389)
- [Hydrogen Peroxide co-treated with Theophylline] results in decreased expression of ITFG1 protein (PMID 18951874)
- Hydrogen Peroxide promotes the reaction [arsenic disulfide results in increased expression of ITGAM protein] (PMID 19996592)
- [Hydrogen Peroxide co-treated with Theophylline] results in increased expression of ITM2B protein (PMID 18951874)
- [Hydrogen Peroxide co-treated with Theophylline] results in increased expression of JAK1 protein (PMID 18951874)
- Acetylcysteine inhibits the reaction [Hydrogen Peroxide promotes the reaction [Niclosamide results in increased phosphorylation of JUN protein]] (PMID 24750999)
- Acetylcysteine inhibits the reaction [Hydrogen Peroxide results in increased expression of JUN] (PMID 8853906)
- Acetylcysteine inhibits the reaction [Hydrogen Peroxide results in increased expression of JUN protein] (PMID 19038359)
- Acetylcysteine inhibits the reaction [Hydrogen Peroxide results in increased expression of JUN protein modified form] (PMID 19038359)
- benzyloxycarbonylvalyl-alanyl-aspartyl fluoromethyl ketone promotes the reaction [Hydrogen Peroxide results in increased phosphorylation of JUN protein] (PMID 38104653)
- Hydrogen Peroxide promotes the reaction [Niclosamide results in increased phosphorylation of JUN protein] (PMID 24750999)
- [Hydrogen Peroxide results in increased activity of MAPK1 protein] which results in increased phosphorylation of and results in increased activity of and results in increased localization of JUN protein (PMID 19038233)
- [Hydrogen Peroxide results in increased activity of MAPK3 protein] which results in increased phosphorylation of and results in increased activity of and results in increased localization of JUN protein (PMID 19038233)
- Hydrogen Peroxide results in increased phosphorylation of and results in increased activity of and results in increased localization of JUN protein (PMID 19038233)
- lycium barbarum polysaccharide inhibits the reaction [Hydrogen Peroxide results in increased expression of JUN mRNA] (PMID 38202631)
- Quercetin inhibits the reaction [Hydrogen Peroxide results in increased phosphorylation of JUN protein] (PMID 15795422, 18341430)
- Resveratrol analog inhibits the reaction [Hydrogen Peroxide results in increased phosphorylation of and results in increased activity of JUN protein] (PMID 19038233)
- U 0126 inhibits the reaction [Hydrogen Peroxide results in increased activity of and results in increased localization of JUN protein] (PMID 19038233)
- U 0126 inhibits the reaction [Hydrogen Peroxide results in increased phosphorylation of and results in increased activity of and results in increased localization of JUN protein] (PMID 19038233)
- [Hydrogen Peroxide co-treated with Theophylline] results in decreased expression of KCNC3 protein (PMID 18951874)
- Hydrogen Peroxide inhibits the reaction [Astemizole results in decreased activity of KCNH2 protein mutant form] (PMID 10828461)
- Hydrogen Peroxide inhibits the reaction [dofetilide results in decreased activity of KCNH2 protein mutant form] (PMID 10828461)
- Hydrogen Peroxide inhibits the reaction [Terfenadine results in decreased activity of KCNH2 protein mutant form] (PMID 10828461)
- [Hydrogen Peroxide co-treated with Theophylline] results in increased expression of KCNMB4 protein (PMID 18951874)
- [Hydrogen Peroxide co-treated with Theophylline] results in increased expression of KDM4B protein (PMID 18951874)
- [Hydrogen Peroxide co-treated with Theophylline] results in increased expression of KDM6B protein (PMID 18951874)
- 4-((alpha-L-rhamnosyloxy)benzyl)isothiocyanate inhibits the reaction [Hydrogen Peroxide results in decreased expression of KEAP1 mRNA] (PMID 31521693)
- alpha-Tocopherol inhibits the reaction [Hydrogen Peroxide results in increased expression of KEAP1 mRNA] (PMID 36058301)
- alpha-Tocopherol inhibits the reaction [Hydrogen Peroxide results in increased expression of KEAP1 protein] (PMID 36058301)
- Ascorbic Acid inhibits the reaction [Hydrogen Peroxide results in decreased expression of KEAP1 protein] (PMID 28285367)
- Curcumin inhibits the reaction [Hydrogen Peroxide results in decreased expression of KEAP1 mRNA] (PMID 31521693)
- dendrobine inhibits the reaction [Hydrogen Peroxide results in increased expression of KEAP1 mRNA] (PMID 36058301)
- dendrobine inhibits the reaction [Hydrogen Peroxide results in increased expression of KEAP1 protein] (PMID 36058301)
- Hydrogen Peroxide promotes the reaction [KEAP1 protein binds to KEAP1 protein] (PMID 25742418)
- (+)-JQ1 compound promotes the reaction [Hydrogen Peroxide results in decreased expression of KEAP1 protein] (PMID 33094643)
- NFE2L2 protein affects the reaction [dendrobine inhibits the reaction [Hydrogen Peroxide results in increased expression of KEAP1 protein]] (PMID 36058301)
- NFE2L2 protein affects the reaction [Hydrogen Peroxide results in increased expression of KEAP1 protein] (PMID 36058301)
- polydatin inhibits the reaction [Hydrogen Peroxide results in increased expression of KEAP1 protein] (PMID 31705858)
- [Hydrogen Peroxide co-treated with Theophylline] results in increased expression of KIF1B protein (PMID 18951874)
- Acetylcysteine inhibits the reaction [Hydrogen Peroxide affects the localization of KIF2C protein] (PMID 28343997)
- [Hydrogen Peroxide co-treated with Theophylline] results in increased expression of KIN protein (PMID 18951874)
- KISS1 protein affects the reaction [Hydrogen Peroxide results in decreased expression of MMP9 protein] (PMID 32043704)
- KISS1 protein affects the reaction [Hydrogen Peroxide results in decreased phosphorylation of MTOR protein] (PMID 32043704)
- KISS1 protein affects the reaction [Hydrogen Peroxide results in decreased phosphorylation of PIK3R1 protein] (PMID 32043704)
- KISS1 protein affects the reaction [Hydrogen Peroxide results in increased expression of MAP1LC3B mRNA] (PMID 32043704)
- KISS1 protein affects the reaction [Hydrogen Peroxide results in increased expression of MAP1LC3B protein] (PMID 32043704)
- [Arachidonic Acid co-treated with Hydrogen Peroxide] results in increased expression of KLF6 protein (PMID 22486562)
- [Hydrogen Peroxide co-treated with Theophylline] results in decreased expression of KLHL7 protein (PMID 18951874)
- [Hydrogen Peroxide co-treated with Theophylline] results in decreased expression of LAMC1 protein (PMID 18951874)
- [isoquercitrin co-treated with Hydrogen Peroxide] results in increased expression of LDLR mRNA (PMID 18032389)
- [Hydrogen Peroxide co-treated with Theophylline] results in increased expression of LHFPL6 protein (PMID 18951874)
- [Hydrogen Peroxide co-treated with Quinic Acid analog] results in increased expression of LIG4 mRNA (PMID 21751221)
- [Hydrogen Peroxide co-treated with Theophylline] results in increased expression of LIMK1 protein (PMID 18951874)
- TGFB1 protein inhibits the reaction [Hydrogen Peroxide results in decreased expression of LMNB1 protein] (PMID 32980322)
- [LPO protein co-treated with Hydrogen Peroxide] results in increased metabolism of Nitrites (PMID 22434701)
- [Hydrogen Peroxide co-treated with Theophylline] results in decreased expression of LRRC23 protein (PMID 18951874)
- [Hydrogen Peroxide co-treated with Theophylline] results in decreased expression of LSM8 protein (PMID 18951874)
- [Hydrogen Peroxide co-treated with Theophylline] results in increased expression of LTAP1 protein (PMID 18951874)
- [Hydrogen Peroxide co-treated with Theophylline] results in increased expression of LTB protein (PMID 18951874)
- [Hydrogen Peroxide co-treated with Theophylline] results in increased expression of LYPLAL1 protein (PMID 18951874)
- Deferoxamine inhibits the reaction [Hydrogen Peroxide affects the localization of MAP1LC3A protein] (PMID 21742779)
- 3-methyladenine inhibits the reaction [Hydrogen Peroxide results in increased expression of MAP1LC3B mRNA] (PMID 32043704)
- 3-methyladenine inhibits the reaction [Hydrogen Peroxide results in increased expression of MAP1LC3B protein] (PMID 32043704)
- [gingerol co-treated with Hydrogen Peroxide] results in increased expression of MAP1LC3B protein modified form (PMID 27451028)
- Hydrogen Peroxide inhibits the reaction [Chloroquine promotes the reaction [[ferric ammonium citrate results in increased abundance of Iron] which results in increased lipidation of MAP1LC3B protein]] (PMID 34826546)
- Hydrogen Peroxide inhibits the reaction [[ferric ammonium citrate results in increased abundance of Iron] which results in increased lipidation of MAP1LC3B protein] (PMID 34826546)
- MAP2K1 protein affects the reaction [Hydrogen Peroxide results in increased expression of MMP9 mRNA] (PMID 26514923)
- Hydrogen Peroxide promotes the reaction [MAP3K5 protein binds to MAP2K7 protein] (PMID 28939911)
- 2-(2-amino-3-methoxyphenyl)-4H-1-benzopyran-4-one inhibits the reaction [Hydrogen Peroxide results in increased phosphorylation of and results in increased activity of MAPK1 protein] (PMID 10640773)
- 2-(2-amino-3-methoxyphenyl)-4H-1-benzopyran-4-one inhibits the reaction [Hydrogen Peroxide results in increased phosphorylation of MAPK1 protein] (PMID 19699794)
- 2''-galloylhyperin inhibits the reaction [Hydrogen Peroxide results in increased phosphorylation of MAPK1 protein] (PMID 28213291)
- Acetylcysteine inhibits the reaction [Hydrogen Peroxide results in decreased activity of MAPK1 protein] (PMID 23370007)
- Acetylcysteine inhibits the reaction [Hydrogen Peroxide results in increased phosphorylation of MAPK1 protein] (PMID 14623829, 19038359, 31313457)
- Colforsin inhibits the reaction [Hydrogen Peroxide results in increased phosphorylation of MAPK1 protein] (PMID 14975937)
- Dithiothreitol inhibits the reaction [Hydrogen Peroxide results in decreased activity of MAPK1 protein] (PMID 23370007)
- E 3330 promotes the reaction [Hydrogen Peroxide results in increased oxidation of MAPK1 protein] (PMID 23370007)
- E 3330 promotes the reaction [Hydrogen Peroxide results in increased oxidation of MAPK1 protein modified form] (PMID 23370007)
- [E 3330 promotes the reaction [Hydrogen Peroxide results in increased oxidation of MAPK1 protein modified form]] which results in decreased phosphorylation of MAPK1 protein modified form (PMID 23370007)
- epigallocatechin gallate promotes the reaction [Warfarin inhibits the reaction [Hydrogen Peroxide results in increased phosphorylation of MAPK1 protein]] (PMID 36162953)
- formononetin inhibits the reaction [Hydrogen Peroxide results in increased phosphorylation of MAPK1 protein] (PMID 34077701)
- Glutathione inhibits the reaction [Hydrogen Peroxide results in decreased activity of MAPK1 protein] (PMID 23370007)
- [GYY 4137 results in increased abundance of Hydrogen Sulfide] inhibits the reaction [Hydrogen Peroxide results in decreased phosphorylation of MAPK1 protein] (PMID 26422756)
- Hydrogen Peroxide inhibits the reaction [tetrathiomolybdate results in decreased phosphorylation of MAPK1 protein] (PMID 18480265)
- Hydrogen Peroxide promotes the reaction [anandamide results in increased phosphorylation of MAPK1 protein] (PMID 21179406)
- Hydrogen Peroxide promotes the reaction [beta-methylcholine results in increased phosphorylation of MAPK1 protein] (PMID 21179406)
- Hydrogen Peroxide promotes the reaction [Histamine results in increased phosphorylation of MAPK1 protein] (PMID 21179406)
- Hydrogen Peroxide promotes the reaction [lysophosphatidic acid results in increased phosphorylation of MAPK1 protein] (PMID 21179406)
- Hydrogen Peroxide results in increased activity of and results in increased phosphorylation of MAPK1 protein (PMID 12361705)
- Hydrogen Peroxide results in increased expression of and results in increased phosphorylation of MAPK1 protein (PMID 35759867)
- Hydrogen Peroxide results in increased phosphorylation of and results in increased activity of MAPK1 protein (PMID 10640773, 11603923, 19038233)
- inotodiol inhibits the reaction [Hydrogen Peroxide results in increased expression of and results in increased phosphorylation of MAPK1 protein] (PMID 35759867)
- kukoamine B inhibits the reaction [Hydrogen Peroxide results in increased phosphorylation of MAPK1 protein] (PMID 26164594)
- Mycophenolic Acid inhibits the reaction [Hydrogen Peroxide results in increased phosphorylation of MAPK1 protein] (PMID 20302854)
- myricitrin inhibits the reaction [Hydrogen Peroxide results in increased phosphorylation of MAPK1 protein] (PMID 23639522)
- notoginsenoside R1 inhibits the reaction [Hydrogen Peroxide results in increased phosphorylation of MAPK1 protein] (PMID 16632126)
- oxophenylarsine inhibits the reaction [Hydrogen Peroxide results in increased phosphorylation of MAPK1 protein] (PMID 12927602)
- Resveratrol analog inhibits the reaction [Hydrogen Peroxide results in increased phosphorylation of and results in increased activity of MAPK1 protein] (PMID 19038233)
- Resveratrol inhibits the reaction [Hydrogen Peroxide results in increased phosphorylation of MAPK1 protein] (PMID 14623829)
- Staurosporine inhibits the reaction [Hydrogen Peroxide results in increased phosphorylation of MAPK1 protein] (PMID 19699794)
- Stilbenes promotes the reaction [Hydrogen Peroxide results in increased phosphorylation of and results in increased activity of MAPK1 protein] (PMID 22358095)
- U 0126 inhibits the reaction [Hydrogen Peroxide results in increased activity of MAPK1 protein] (PMID 19038233)
- Warfarin inhibits the reaction [Hydrogen Peroxide results in increased phosphorylation of MAPK1 protein] (PMID 36162953)
- Acetylcysteine inhibits the reaction [[4-hydroxy-2-nonenal co-treated with Hydrogen Peroxide] results in increased activity of MAPK14 protein] (PMID 12684028)
- Acetylcysteine inhibits the reaction [Hydrogen Peroxide results in increased phosphorylation of MAPK14 protein] (PMID 15650392)
- Allopurinol inhibits the reaction [Hydrogen Peroxide results in increased phosphorylation of MAPK14 protein] (PMID 15650392)
- alpha-Tocopherol inhibits the reaction [[4-hydroxy-2-nonenal co-treated with Hydrogen Peroxide] results in increased activity of MAPK14 protein] (PMID 12684028)
- Antimycin A inhibits the reaction [Hydrogen Peroxide results in increased phosphorylation of MAPK14 protein] (PMID 15650392)
- Curcumin inhibits the reaction [Hydrogen Peroxide results in increased expression of MAPK14 mRNA] (PMID 31521693)
- er-xian decoction inhibits the reaction [Hydrogen Peroxide results in increased expression of MAPK14 protein] (PMID 36567042)
- Estradiol inhibits the reaction [Hydrogen Peroxide results in increased expression of MAPK14 protein] (PMID 36567042)
- Hydrogen Peroxide promotes the reaction [4-hydroxy-2-nonenal results in increased phosphorylation of and results in increased activity of MAPK14 protein] (PMID 12684028)
- Hydrogen Peroxide results in increased phosphorylation of and results in increased activity of MAPK14 protein (PMID 12684028)
- Rotenone inhibits the reaction [Hydrogen Peroxide results in increased phosphorylation of MAPK14 protein] (PMID 15650392)
- [Hydrogen Peroxide co-treated with Theophylline] results in increased expression of MAPK1IP1L protein (PMID 18951874)
- 2-(2-amino-3-methoxyphenyl)-4H-1-benzopyran-4-one inhibits the reaction [Hydrogen Peroxide results in increased phosphorylation of and results in increased activity of MAPK3 protein] (PMID 10640773)
- 2-(2-amino-3-methoxyphenyl)-4H-1-benzopyran-4-one inhibits the reaction [Hydrogen Peroxide results in increased phosphorylation of MAPK3 protein] (PMID 19699794)
- 2''-galloylhyperin inhibits the reaction [Hydrogen Peroxide results in increased phosphorylation of MAPK3 protein] (PMID 28213291)
- Acetylcysteine inhibits the reaction [Hydrogen Peroxide results in increased expression of MAPK3 protein modified form] (PMID 19038359)
- Acetylcysteine inhibits the reaction [Hydrogen Peroxide results in increased phosphorylation of MAPK3 protein] (PMID 14623829, 31313457)
- Colforsin inhibits the reaction [Hydrogen Peroxide results in increased phosphorylation of MAPK3 protein] (PMID 14975937)
- E 3330 promotes the reaction [Hydrogen Peroxide results in increased oxidation of MAPK3 protein] (PMID 23370007)
- E 3330 promotes the reaction [Hydrogen Peroxide results in increased oxidation of MAPK3 protein modified form] (PMID 23370007)
- [E 3330 promotes the reaction [Hydrogen Peroxide results in increased oxidation of MAPK3 protein modified form]] which results in decreased phosphorylation of MAPK3 protein modified form (PMID 23370007)
- epigallocatechin gallate promotes the reaction [Warfarin inhibits the reaction [Hydrogen Peroxide results in increased phosphorylation of MAPK3 protein]] (PMID 36162953)
- formononetin inhibits the reaction [Hydrogen Peroxide results in increased phosphorylation of MAPK3 protein] (PMID 34077701)
- [GYY 4137 results in increased abundance of Hydrogen Sulfide] inhibits the reaction [Hydrogen Peroxide results in decreased phosphorylation of MAPK3 protein] (PMID 26422756)
- Hydrogen Peroxide inhibits the reaction [tetrathiomolybdate results in decreased phosphorylation of MAPK3 protein] (PMID 18480265)
- Hydrogen Peroxide promotes the reaction [anandamide results in increased phosphorylation of MAPK3 protein] (PMID 21179406)
- Hydrogen Peroxide promotes the reaction [beta-methylcholine results in increased phosphorylation of MAPK3 protein] (PMID 21179406)
- Hydrogen Peroxide promotes the reaction [Histamine results in increased phosphorylation of MAPK3 protein] (PMID 21179406)
- Hydrogen Peroxide promotes the reaction [lysophosphatidic acid results in increased phosphorylation of MAPK3 protein] (PMID 21179406)
- Hydrogen Peroxide results in increased activity of and results in increased phosphorylation of MAPK3 protein (PMID 12361705)
- Hydrogen Peroxide results in increased expression of and results in increased phosphorylation of MAPK3 protein (PMID 35759867)
- Hydrogen Peroxide results in increased phosphorylation of and results in increased activity of MAPK3 protein (PMID 10640773, 11603923, 19038233)
- inotodiol inhibits the reaction [Hydrogen Peroxide results in increased expression of and results in increased phosphorylation of MAPK3 protein] (PMID 35759867)
- kukoamine B inhibits the reaction [Hydrogen Peroxide results in increased phosphorylation of MAPK3 protein] (PMID 26164594)
- Mycophenolic Acid inhibits the reaction [Hydrogen Peroxide results in increased phosphorylation of MAPK3 protein] (PMID 20302854)
- myricitrin inhibits the reaction [Hydrogen Peroxide results in increased phosphorylation of MAPK3 protein] (PMID 23639522)
- notoginsenoside R1 inhibits the reaction [Hydrogen Peroxide results in increased phosphorylation of MAPK3 protein] (PMID 16632126)
- oxophenylarsine inhibits the reaction [Hydrogen Peroxide results in increased phosphorylation of MAPK3 protein] (PMID 12927602)
- Resveratrol analog inhibits the reaction [Hydrogen Peroxide results in increased phosphorylation of and results in increased activity of MAPK3 protein] (PMID 19038233)
- Resveratrol inhibits the reaction [Hydrogen Peroxide results in increased phosphorylation of MAPK3 protein] (PMID 14623829)
- Staurosporine inhibits the reaction [Hydrogen Peroxide results in increased phosphorylation of MAPK3 protein] (PMID 19699794)
- Stilbenes promotes the reaction [Hydrogen Peroxide results in increased phosphorylation of and results in increased activity of MAPK3 protein] (PMID 22358095)
- U 0126 inhibits the reaction [Hydrogen Peroxide results in increased activity of MAPK3 protein] (PMID 19038233)
- Warfarin inhibits the reaction [Hydrogen Peroxide results in increased phosphorylation of MAPK3 protein] (PMID 36162953)
- [Hydrogen Peroxide co-treated with Theophylline] results in decreased expression of MAPK7 protein (PMID 18951874)
- 2''-galloylhyperin inhibits the reaction [Hydrogen Peroxide results in increased phosphorylation of MAPK8 protein] (PMID 28213291)
- Acetylcysteine inhibits the reaction [Hydrogen Peroxide results in increased phosphorylation of MAPK8 protein] (PMID 31313457)
- benzoylcarbonyl-aspartyl-glutamyl-valyl-aspartyl-fluoromethyl ketone promotes the reaction [Hydrogen Peroxide results in increased phosphorylation of MAPK8 protein] (PMID 38104653)
- benzyloxycarbonylvalyl-alanyl-aspartyl fluoromethyl ketone promotes the reaction [Hydrogen Peroxide results in increased phosphorylation of MAPK8 protein] (PMID 38104653)
- Curcumin inhibits the reaction [Hydrogen Peroxide results in increased expression of MAPK8 mRNA] (PMID 31521693)
- er-xian decoction inhibits the reaction [Hydrogen Peroxide results in increased expression of MAPK8 protein] (PMID 36567042)
- Estradiol inhibits the reaction [Hydrogen Peroxide results in increased expression of MAPK8 protein] (PMID 36567042)
- formononetin inhibits the reaction [Hydrogen Peroxide results in increased phosphorylation of MAPK8 protein] (PMID 34077701)
- Ginkgo biloba extract affects the reaction [Hydrogen Peroxide results in increased phosphorylation of and results in increased activity of MAPK8 protein] (PMID 19414004)
- GW 4064 inhibits the reaction [Hydrogen Peroxide results in increased phosphorylation of MAPK8 protein] (PMID 25496033)
- Hydrogen Peroxide promotes the reaction [4-hydroxy-2-nonenal results in increased phosphorylation of and results in increased activity of MAPK8 protein] (PMID 12684028)
- Hydrogen Peroxide promotes the reaction [potassium chromate(VI) results in increased phosphorylation of MAPK8 protein] (PMID 10910949)
- Hydrogen Peroxide results in increased expression of and results in increased phosphorylation of MAPK8 protein (PMID 35759867)
- Hydrogen Peroxide results in increased phosphorylation of and results in increased activity of MAPK8 protein (PMID 12684028, 19414004)
- inotodiol inhibits the reaction [Hydrogen Peroxide results in increased expression of and results in increased phosphorylation of MAPK8 protein] (PMID 35759867)
- Mycophenolic Acid inhibits the reaction [Hydrogen Peroxide results in increased phosphorylation of MAPK8 protein] (PMID 20302854)
- myricitrin inhibits the reaction [Hydrogen Peroxide results in increased phosphorylation of MAPK8 protein] (PMID 23639522)
- NR1H4 promotes the reaction [GW 4064 inhibits the reaction [Hydrogen Peroxide results in increased phosphorylation of MAPK8 protein]] (PMID 25496033)
- Quercetin inhibits the reaction [Hydrogen Peroxide results in increased phosphorylation of MAPK8 protein] (PMID 15795422)
- SOD3 promotes the reaction [GW 4064 inhibits the reaction [Hydrogen Peroxide results in increased phosphorylation of MAPK8 protein]] (PMID 25496033)
- 2''-galloylhyperin inhibits the reaction [Hydrogen Peroxide results in increased phosphorylation of MAPK9 protein] (PMID 28213291)
- GW 4064 inhibits the reaction [Hydrogen Peroxide results in increased phosphorylation of MAPK9 protein] (PMID 25496033)
- Mycophenolic Acid inhibits the reaction [Hydrogen Peroxide results in increased phosphorylation of MAPK9 protein] (PMID 20302854)
- NR1H4 promotes the reaction [GW 4064 inhibits the reaction [Hydrogen Peroxide results in increased phosphorylation of MAPK9 protein]] (PMID 25496033)
- Quercetin inhibits the reaction [Hydrogen Peroxide results in increased phosphorylation of MAPK9 protein] (PMID 15795422)
- SOD3 promotes the reaction [GW 4064 inhibits the reaction [Hydrogen Peroxide results in increased phosphorylation of MAPK9 protein]] (PMID 25496033)
- 4-((alpha-L-rhamnosyloxy)benzyl)isothiocyanate inhibits the reaction [Hydrogen Peroxide results in decreased expression of MAPT mRNA] (PMID 31521693)
- Curcumin inhibits the reaction [Hydrogen Peroxide results in decreased expression of MAPT mRNA] (PMID 31521693)
- Hydrogen Peroxide promotes the reaction [MAPT results in increased expression of RB1 protein] (PMID 28526263)
- Hydrogen Peroxide promotes the reaction [MAPT results in increased expression of TP53 protein] (PMID 28526263)
- Liraglutide inhibits the reaction [Hydrogen Peroxide results in increased phosphorylation of MAPT protein] (PMID 31173752)
- Wortmannin inhibits the reaction [Liraglutide inhibits the reaction [Hydrogen Peroxide results in increased phosphorylation of MAPT protein]] (PMID 31173752)
- [Hydrogen Peroxide co-treated with Theophylline] results in increased expression of MDH1 protein (PMID 18951874)
- EUK-134 inhibits the reaction [Hydrogen Peroxide results in decreased expression of MDM2 protein] (PMID 25005833)
- Hydrogen Peroxide inhibits the reaction [N-(N-(3,5-difluorophenacetyl)alanyl)phenylglycine tert-butyl ester results in increased expression of MDM2 protein] (PMID 25005833)
- Hydrogen Peroxide promotes the reaction [TP53 protein binds to MDM2 promoter] (PMID 21552291)
- Hydrogen Peroxide promotes the reaction [TP53 protein results in increased expression of MDM2] (PMID 21552291)
- geniposide inhibits the reaction [Hydrogen Peroxide results in decreased expression of MECP2 mRNA] (PMID 37940031)
